Possible Homo sapiens genes, matched automatically to the figure's text: NOTCH1, AK2, AK3, AK1, CD2, STAT3, ALK, TK2, ACE

Caption: New targeted therapies in advanced primary cutaneous anaplastic large cell lymphoma. Brentuximab vedotin is a drug composed of a chimeric anti-CD30 antibody linked to four monomethyl auristatin (MMAE) molecules (on average) (1). This antibody-drug conjugate first binds to CD30 on the surface of pcALCL cells (2). It is then internalized by a receptor-mediated endocytosis process (3 and 4). The resultant vesicle fuses with lysosomes (4), leading to proteolytic cleavage of the dipeptide linker and the presence of free MMAE molecules, which inhibit tubulin polymerization of the cellular cytoskeleton and arrest growth of pcALCL tumor cells. Gamma-secretase (γ-secretase) inhibitors prevent release of intracellular NOTCH1 (ICN1) from membrane-tethered heterodimeric NOTCH1 protein. This causes the downregulation of the tumor cell nuclear factor-kB (NFKB) pathway and the inactivation of survival genes. JAK1/2/3 inhibitors are effective in vitro for controlling pcALCL cell growth. This mechanism involves oncogenic JAK1 or STAT3 mutations associated with the hyperactive pSTAT3 shown in pcALCL with an NPM1-TYK2 gene fusion and oncogenic STAT3 activation. In addition, anti-ALK molecules such as crizotinib, alectinib, and ceritinib in pcALCL patients with ALK rearrangements could downregulate the STAT3 pathway, ultimately inducing tumor-cell death. IPH4102 is a humanized monoclonal antibody directed against the cellular receptor KIR3DL2 (CD158K). This receptor has been shown to be aberrantly expressed in advanced pcALCL. IPH4140 targets KIR3DL2 in tumor cells and promotes cell lysis after linking to the CD16 activating receptor through antibody-dependent, cell-derived cytotoxicity mediated by NK cells. At the epigenetic level, histone deacetylase (HDAC) inhibitors and demethylating agents have demonstrated a degree of effectiveness at inducing cell-cycle arrest, differentiation and/or apoptosis of tumor cells.
Paper: CD30-positive primary cutaneous lymphoproliferative disorders: molecular alterations and targeted therapies. Lucia Prieto-Torres, et al. Haematologica. 2019 Feb;104(2):226-235. PMC6355473, F4
Pathway figure: New targeted therapies in advanced primary cutaneous anaplastic large cell lymphoma
